Complex: ADRB2-USP33 complex
Species: Homo sapiens
Database: CORUM
Description: Agonist-induced ubiquitination of the beta2 adrenergic receptor (beta2AR) functions as an important post-translational modification to sort internalized receptors to the lysosomes for degradation. This ubiquitination is reversed by two deubiquitinating enzymes, ubiquitin-specific proteases (USPs) 20 and 33, thus, inhibiting lysosomal trafficking when concomitantly promoting receptor recycling from the late-endosomal compartments as well as resensitization of recycled receptors at the cell surface. The deubiquitinases USP33 and USP20 coordinate beta2AR recycling and resensitization (PMID: 19424180).
Functions: receptor recycling; G protein-coupled receptor signaling pathway; protein deubiquitination; adrenergic receptor signaling pathway
Drugs: Carvedilol prevented beta-2 adrenergic receptor recycling, blocked recruitment of Nedd4 E3 ligase, and promoted the dissociation of the deubiquitinases USP20 and USP33 (PMID: 23166351).
Cell line: in vitro
Purification: coimmunoprecipitation
Reference: PMID 19424180

Subunits (2):
- USP33 (ubiquitin specific peptidase 33): Ubiquitin carboxyl-terminal hydrolase 33
- ADRB2 (adrenoceptor beta 2): Beta-2 adrenergic receptor
